Data on one enzyme class from the literature (BRENDA)
Reaction: UDP-N-acetylbacillosamine + 2-oxoglutarate = UDP-2-acetamido-2,6-dideoxy-alpha-D-xylo-hex-4-ulose + L-glutamate
Natural substrates and products in Campylobacter jejuni subsp. jejuni: UDP-2-acetamido-2,6-dideoxy-alpha-D-xylo-4-hexulose + L-glutamate -> UDP-4-amino-4,6-dideoxy-alpha-D-N-acetyl-D-glucosamine + 2-oxoglutarate (the enzyme (Cj1121c) is involved in biosynthesis of bacillosamine) [Schoenhofen 2006]
Substrates and products in Campylobacter jejuni subsp. jejuni: UDP-2-acetamido-2,6-dideoxy-alpha-D-xylo-4-hexulose + L-glutamate -> UDP-4-amino-4,6-dideoxy-alpha-D-N-acetyl-D-glucosamine + 2-oxoglutarate (the enzyme (Cj1121c) does not utilize UDP-2-acetamido-2,6-dideoxy-beta-L-arabino-hex-4-ulose as substrate) [Schoenhofen 2006]
Cofactors in Campylobacter jejuni subsp. jejuni: pyridoxal 5'-phosphate (a pyridoxal 5'-phosphate protein) [Schoenhofen 2006]
KM in Campylobacter jejuni subsp. jejuni: 0.048 mM for UDP-2-acetamido-2,6-dideoxy-alpha-D-xylo-4-hexulose (pH 7.7, 37°C) [Schoenhofen 2006]
kcat in Campylobacter jejuni subsp. jejuni: 2.4 s-1 for UDP-2-acetamido-2,6-dideoxy-alpha-D-xylo-4-hexulose (pH 7.7, 37°C) [Schoenhofen 2006]
pH optimum in Campylobacter jejuni subsp. jejuni: 7.7 (assay at) [Schoenhofen 2006]
Temperature optimum in Campylobacter jejuni subsp. jejuni: 37 °C (assay at) [Schoenhofen 2006]
Crystal structure in Campylobacter jejuni subsp. jejuni: structure of PglE in complex with an external aldimine, to 2.0 A resolution. In presence of the external aldimine, a dramatic movement of the loops defined by Ser24 to Gly31 and Tyr180 to Gly190 takes place. Comparison of PglE to sugar aminotransferases PseC, DesI, and ArnB [Riegert 2015]
Natural substrates and products in Streptococcus pneumoniae: UDP-2-acetamido-4-keto-2,6-dideoxyhexose + L-glutamate <=> UDP-2-acetamido-4-amino-2,4,6-trideoxyhexose + 2-oxoglutarate [Distler 1966]
Substrates and products in Streptococcus pneumoniae: UDP-2-acetamido-4-keto-2,6-dideoxyhexose + L-glutamate <=> UDP-2-acetamido-4-amino-2,4,6-trideoxyhexose + 2-oxoglutarate (glutamate can only partially be replaced by glutamine and cannot be replaced by asparagine and aspartate) [Distler 1966]
Metals and ions in Streptococcus pneumoniae: not affected by MgCl2 at 0.01 M [Distler 1966]
Activators (+) in Streptococcus pneumoniae: not affected by EDTA [Distler 1966]; pyridoxal 5'-phosphate (absolute requirement) [Distler 1966]
pH optimum in Streptococcus pneumoniae: 7.9 [Distler 1966]
Temperature optimum in Streptococcus pneumoniae: 37 °C (assay at) [Distler 1966]
Storage in Streptococcus pneumoniae: -15°C, stable for at least 3 weeks [Distler 1966]
Purification in Streptococcus pneumoniae: type XIV, ATCC 6314, partial [Distler 1966]
Natural substrates and products in Campylobacter jejuni: UDP-2-acetamido-2,6-dideoxy-alpha-D-xylo-4-hexulose + L-glutamate -> UDP-4-amino-4,6-dideoxy-alpha-D-N-acetyl-D-glucosamine + 2-oxoglutarate [Olivier 2006]; UDP-2-acetamido-2,6-dideoxy-alpha-D-xylo-4-hexulose + L-glutamate -> UDP-4-amino-4,6-dideoxy-alpha-D-N-acetyl-D-glucosamine + 2-oxoglutarate (the enzyme is involved in the biosynthesis of an undecaprenyl diphosphate-linked disaccharide) [Morrison 2010]
Cloning in Campylobacter jejuni: expression in Escherichia coli [Olivier 2006]

Natural substrates and products in Campylobacter jejuni NCTC 11168: UDP-2-acetamido-2,6-dideoxy-alpha-D-xylo-4-hexulose + L-glutamate -> UDP-4-amino-4,6-dideoxy-alpha-D-N-acetyl-D-glucosamine + 2-oxoglutarate [Olivier 2006]

Enzyme: EC 2.6.1.34: UDP-N-acetylbacillosamine transaminase.
Class: Transferases > Transferring nitrogenous groups > Transaminases
Synonyms: aminotransferase, uridine diphospho-4-amino-2-acetamido-2,4,6-trideoxyglucose, Cj1121c, PglE, UDP-4-keto-6-deoxy-GlcNAc C4 aminotransferase, uridine diphospho-4-amino-2-acetamido-2,4,6-trideoxyglucose aminotransferase
KEGG pathways: Amino sugar and nucleotide sugar metabolism
MetaCyc pathways: CMP-diacetamido-8-epilegionaminic acid biosynthesis; UDP-N,N'-diacetylbacillosamine biosynthesis
Protein in Campylobacter jejuni subsp. jejuni: pglE (Q0P9D3) [Schoenhofen 2006, Riegert 2015]
Names used in Campylobacter jejuni subsp. jejuni: Cj1121c [Schoenhofen 2006]; PglE [Schoenhofen 2006, Riegert 2015]; UDP-4-keto-6-deoxy-GlcNAc C4 aminotransferase [Schoenhofen 2006]
Protein in Streptococcus pneumoniae: type XIV, ATCC 6314 [Distler 1966]
Protein in Campylobacter jejuni: studied in [Olivier 2006, Morrison 2010]
Names used in Campylobacter jejuni: PglE [Olivier 2006]
Protein in Campylobacter jejuni subsp. jejuni ATCC 700819: pglE (Q0P9D3) [Riegert 2015]

References:
[Distler 1966] Distler, J.; Kaufman, B.; Roseman, S. Enzymic synthesis of a diamino sugar nucleotide by extracts of type XIV Diplococcus pneumoniae (1966), Arch. Biochem. Biophys., 116, 466-478.
[Schoenhofen 2006] Schoenhofen, I.C.; McNally, D.J.; Vinogradov, E.; Whitfield, D.; Young, N.M.; Dick, S.; Wakarchuk, W.W.; Brisson, J.R.; Logan, S.M. Functional characterization of dehydratase/aminotransferase pairs from Helicobacter and Campylobacter: enzymes distinguishing the pseudaminic acid and bacillosamine biosynthetic pathways (2006), J. Biol. Chem., 281, 723-732.
[Olivier 2006] Olivier, N.B.; Chen, M.M.; Behr, J.R.; Imperiali, B. In vitro biosynthesis of UDP-N,N'-diacetylbacillosamine by enzymes of the Campylobacter jejuni general protein glycosylation system (2006), Biochemistry, 45, 13659-13669.
[Morrison 2010] Morrison, J.P.; Troutman, J.M.; Imperiali, B. Development of a multicomponent kinetic assay of the early enzymes in the Campylobacter jejuni N-linked glycosylation pathway (2010), Bioorg. Med. Chem., 18, 8167-8171.
[Riegert 2015] Riegert, A.S.; Young, N.M.; Watson, D.C.; Thoden, J.B.; Holden, H.M. Structure of the external aldimine form of PglE, an aminotransferase required for N,N-diacetylbacillosamine biosynthesis (2015), Protein Sci., 24, 1609-1616.